Glycolysis in Oncorhynchus mykiss (Rainbow trout) (Salmo gairdneri)

Class: Carbohydrate degradation

Sub-pathway: pyruvate from D-glyceraldehyde 3-phosphate
Step 1 of 5: Glyceraldehyde-3-phosphate dehydrogenase, gene gapdh, UniProt O42259, EC 1.2.1.12, 2.6.99.-
  D-glyceraldehyde 3-phosphate + phosphate + NAD(+) <=> (2R)-3-phospho-glyceroyl phosphate + NADH + H(+) [RHEA:10300]
  S-nitroso-L-cysteinyl-[GAPDH] + L-cysteinyl-[protein] => L-cysteinyl-[GAPDH] + S-nitroso-L-cysteinyl-[protein] [RHEA:66684]
  Location: Cytoplasm, cytosol. Cytoplasm, cytoskeleton. Nucleus
  Function: Catalyzes the conversion of D-glyceraldehyde 3-phosphate (G3P) into 3-phospho-D-glyceroyl phosphate in glycolysis and the reverse reaction in gluconeogenesis. Also shows nitrosylase activity, thereby playing a role in nuclear functions (By similarity). Participates in nuclear events including transcription, RNA transport, DNA replication and apoptosis. Nuclear functions are probably due to the nitrosylase activity that mediates cysteine S-nitrosylation of nuclear target proteins such as SIRT1, HDAC2 and PRKDC (By similarity).
